Reaction class: C1b-C5a:N1c+*+*-*+C6a+O5a:C1b-C1b
KEGG reaction class RC02369 (atom-type changes at the reaction centre, the different atoms and the matched atoms)

Substrate-product pairs:
2-Oxo-4-phosphonobutanoate / FR 900098

Reactions:
2-Oxo-4-phosphonobutanoate <=> FR 900098 (R08882)

Pathways:
Phosphonate and phosphinate metabolism (rn00440)
